Iron-sulfur cluster biosynthesis in Salmonella paratyphi A (strain AKU_12601)

Class: Cofactor biosynthesis

Member: Cysteine desulfurase IscS, gene iscS (SSPA0305), UniProt B5BAW6, EC 2.8.1.7
  (sulfur carrier)-H + L-cysteine = (sulfur carrier)-SH + L-alanine [RHEA:43892]
  Cofactors: pyridoxal 5'-phosphate
  Location: Cytoplasm
  Evidence for the pathway: by sequence model
Member: Cysteine desulfuration protein SufE, gene sufE (SSPA1376), UniProt B5BA16
  Location: Cytoplasm
  Function: Participates in cysteine desulfuration mediated by SufS. Cysteine desulfuration mobilizes sulfur from L-cysteine to yield L-alanine and constitutes an essential step in sulfur metabolism for biosynthesis of a variety of sulfur-containing biomolecules. Functions as a sulfur acceptor for SufS, by mediating the direct transfer of the sulfur atom from the S-sulfanylcysteine of SufS, an intermediate product of cysteine desulfuration process.
  Evidence for the pathway: by sequence model
